RHEA:32303: methanogen homoaconitase

Enzyme classification: EC 4.2.1.114, methanogen homoaconitase
Equation: (2R)-homocitrate = (2R,3S)-homoisocitrate
Participants:
- (2R)-homocitrate [(2R)-homocitrate(3−)]: CHEBI:58884; formula C7H7O7, charge -3; SMILES O=C([O-])CC[C@@](O)(CC(=O)[O-])C(=O)[O-]
- (2R,3S)-homoisocitrate [(−)-homoisocitrate(3−)]: CHEBI:15404; formula C7H7O7, charge -3; SMILES O=C([O-])CC[C@H](C(=O)[O-])[C@@H](O)C(=O)[O-]
Reaction SMILES (left to right): O=C([O-])CC[C@@](O)(CC(=O)[O-])C(=O)[O-]>>O=C([O-])CC[C@H](C(=O)[O-])[C@@H](O)C(=O)[O-]
Status: approved, chemically balanced.
Cross-references: KEGG R09720; MetaCyc RXN-13722
Comment: Multi-step reaction: RHEA:26101 and RHEA:15485

Enzymes curated in Swiss-Prot (9 proteins, 4 organisms):
- Methanocaldococcus jannaschii (strain ATCC 43067 / DSM 2661 / JAL-1 / JCM 10045 / NBRC 100440) (Methanococcus jannaschii): hacA, Methanogen homoaconitase large subunit (Q58409; physiological direction left-to-right; experimental; PMID:18765671); hacB, Methanogen homoaconitase small subunit (Q58667; physiological direction left-to-right; experimental; PMID:18765671)
- Methanosarcina acetivorans (strain ATCC 35395 / DSM 2834 / JCM 12185 / C2A): hacB1, Methanogen homoaconitase small subunit 1 (Q8TJM9; physiological direction left-to-right; by similarity); hacA, Probable methanogen homoaconitase large subunit (Q8TLF1; physiological direction left-to-right; by similarity); hacB2, Methanogen homoaconitase small subunit 2 (Q8TRF7; physiological direction left-to-right; by similarity)
- Methanosarcina mazei (strain ATCC BAA-159 / DSM 3647 / Goe1 / Go1 / JCM 11833 / OCM 88) (Methanosarcina frisia): hacB, Methanogen homoaconitase small subunit (Q8PZ49; physiological direction left-to-right; by similarity); hacA, Probable methanogen homoaconitase large subunit (Q8PZT3; physiological direction left-to-right; by similarity)
- Methanothermobacter thermautotrophicus (strain ATCC 29096 / DSM 1053 / JCM 10044 / NBRC 100330 / Delta H) (Methanobacterium thermoautotrophicum): hacB, Methanogen homoaconitase small subunit (O26917; physiological direction left-to-right; by similarity); hacA, Probable methanogen homoaconitase large subunit (O27668; physiological direction left-to-right; by similarity)

Literature: PMID:18765671
